Organism: Homo sapiens
Category: Metabolite Pathway / Drug Action

## Description
Acetylsalicylic acid, also known as ASA or aspirin, belongs to a class of drugs known as non-steroidal anti-inflammatory drugs (NSAIDs). In addition to its anti-inflammatory properties, aspirin also acts as an analgesic, antipyretic and antithrombotic agent. Like most other NSAIDs, aspirin exerts its therapeutic effects by inhibiting prostaglandin G/H synthase 1 and 2, better known as cyclooxygenase-1 and -2 or simply COX-1 and -2. COX-1 and -2 catalyze the conversion of arachidonic acid to prostaglandin G2 and prostaglandin G2 to prostaglandin H2. Prostaglandin H2 is the precursor to a number of other prostaglandins, such as prostaglandin E2, involved in pain, fever and inflammation. The antipyretic properties of aspirin arise from inhibition of prostaglandin E2 synthesis in the preoptic region of the hypothalamus. Interference with adhesion and migration of granulocytes, polymorphonuclear leukocytes and macrophages at sites of inflammation account for its anti-inflammatory effects. The analgesic effects of aspirin likely occur due to peripheral action at the site of injury and possibly within the CNS. Aspirin is unique from other NSAIDs in that it is an irreversible COX inhibitor. Aspirin irreversibly acetylates a serine side chain of COX rendering the enzyme inactive. Enzyme activity can only be regained by production of more cyclooxygenase. This unique property of aspirin and its higher selectivity for COX-1 over COX-2 makes it an effective antiplatelet agent. Platelets contain COX-1, a key enzyme in the production thromboxane A2 (TXA2), which is a potent inducer of platelet aggregation. Since platelets lack the ability to make more enzyme, TXA2 production is inhibited for the lifetime of the platelet (approximately 8 – 12 days). Aspirin is commonly used at low doses to prevent cardiovascular events such as strokes and heart attacks. At higher doses, aspirin may be used as an analgesic, anti-inflammatory and antipyretic. Aspirin may cause gastric irritation and bleeding by inhibiting the synthesis of prostaglandins that enhance and maintain the protective gastric mucous layer.

## Proteins
Cytochrome P450 4A11 (CYP4A11, Q02928); Aldo-keto reductase family 1 member C3 (AKR1C3, P42330); Leukotriene C4 synthase (LTC4S, Q16873); Glutathione peroxidase 1 (GPX1, P07203); Cytochrome P450 2U1 (CYP2U1, Q7Z449); Cytochrome P450 2E1 (CYP2E1, P05181); Cytochrome P450 2B6 (CYP2B6, P20813); Cytochrome P450 4F8 (CYP4F8, P98187); Cytochrome P450 2J2 (CYP2J2, P51589); Cytochrome P450 2C8 (CYP2C8, P10632); Prostaglandin-H2 D-isomerase (PTGDS, P41222); Thromboxane-A synthase (TBXAS1, P24557); Prostaglandin E synthase (PTGES, O14684); Carbonyl reductase [NADPH] 1 (CBR1, P16152); Cytosolic phospholipase A2 beta (PLA2G4B, P0C869); Prostacyclin synthase (PTGIS, Q16647); Bifunctional epoxide hydrolase 2 (EPHX2, P34913); Gamma-glutamyltranspeptidase 1 (GGT1, P19440); Leukotriene-B(4) omega-hydroxylase 2 (CYP4F3, Q08477); Leukotriene-B(4) omega-hydroxylase 1 (CYP4F2, P78329); Leukotriene A-4 hydrolase (LTA4H, P09960); Prostamide/prostaglandin F synthase (PRXL2B, Q8TBF2); Arachidonate 15-lipoxygenase (ALOX15, P16050); Arachidonate 12-lipoxygenase, 12S-type (ALOX12, P18054); Arachidonate 15-lipoxygenase B (ALOX15B, O15296); Prostaglandin G/H synthase 1 (PTGS1, P23219); Prostaglandin G/H synthase 2 (PTGS2, P35354); Arachidonate 5-lipoxygenase (ALOX5, P09917); Arachidonate 12-lipoxygenase, 12R-type (ALOX12B, O75342)

## Metabolites
11,12,15-THETA; 11,12-DiHETrE; 11,12-Epoxyeicosatrienoic acid; 11,14,15-THETA; 11-Dehydro-thromboxane B2; 11-Epi-PGF2a; 11H-14,15-EETA; 12(R)-HETE; 12(R)-HPETE; 12(S)-HETE; 12(S)-HPETE; 12-KETE; 12-Keto-leukotriene B4; 14,15-DiHETrE; 14,15-Epoxy-5,8,11-eicosatrienoic acid; 15(S)-HETE; 15(S)-HPETE; 15-Deoxy-d-12,14-PGJ2; 15H-11,12-EETA; 16(R)-HETE; 19(S)-HETE; 2,3-Dinor-8iso prostaglandin F1α; 2,3-Dinor-8iso prostaglandin F2α; 20-Carboxy-leukotriene B4; 20-Hydroxy-leukotriene B4; 20-Hydroxyeicosatetraenoic acid; 5,6-DHET; 5,6-Epoxy-8,11,14-eicosatrienoic acid; 5,6-Epoxytetraene; 5-HETE; 5-HPETE; 5-KETE; 6-Keto-prostaglandin F1a; 6-Ketoprostaglandin E1; 8(S)-HPETE; 8,9-DiHETrE; 8,9-Epoxyeicosatrienoic acid; 8-HETE; 8-Isoprostane; Arachidonic acid; Aspirin; Glutathione; L-Glutamic acid; Leukotriene A4; Leukotriene B4; Leukotriene C4; Leukotriene D4; LysoPC(14:0/0:0); NADP; NADPH; Oxidized glutathione; Oxygen; PC(14:0/20:4(5Z,8Z,11Z,14Z)); Prostaglandin A2; Prostaglandin B2; Prostaglandin D2; Prostaglandin E2; Prostaglandin F2a; Prostaglandin G2; Prostaglandin H2; Prostaglandin I2; Prostaglandin J2; Prostaglandin-c2; Thromboxane A2; Thromboxane B2; Water; δ-12-Prostaglandin J2

## Reactions
1. PC(14:0/20:4(5Z,8Z,11Z,14Z)) + Water <=> LysoPC(14:0/0:0) + Arachidonic acid; catalyst: Cytosolic phospholipase A2 beta (PLA2G4B); EC 3.1.1.4; in Cytoplasm
2. Arachidonic acid + Oxygen + NADPH => Water + NADP + 20-Hydroxyeicosatetraenoic acid; catalyst: Leukotriene-B(4) omega-hydroxylase 2 (CYP4F3); in Endoplasmic Reticulum
3. Oxygen + Arachidonic acid => 12(S)-HPETE; catalyst: Arachidonate 12-lipoxygenase, 12S-type (ALOX12); in Cytoplasm
4. 12(S)-HPETE => 12(S)-HETE; spontaneous; in Endoplasmic Reticulum
5. 12(S)-HPETE => 12-KETE; spontaneous; in Endoplasmic Reticulum
6. Oxygen + Arachidonic acid => 15(S)-HPETE; catalyst: Arachidonate 15-lipoxygenase (ALOX15); in Cytoplasm
7. 15(S)-HPETE => 5,6-Epoxytetraene; spontaneous; in Endoplasmic Reticulum
8. 5,6-Epoxytetraene => Leukotriene A4; spontaneous; in Endoplasmic Reticulum
9. Water + Leukotriene A4 => Leukotriene B4; catalyst: Leukotriene A-4 hydrolase (LTA4H); EC 3.3.2.6; in Cytoplasm
10. Oxygen + NADPH + Leukotriene B4 => Water + 20-Hydroxy-leukotriene B4 + NADP; catalyst: Leukotriene-B(4) omega-hydroxylase 1 (CYP4F2); in Endoplasmic Reticulum Membrane
11. 20-Hydroxy-leukotriene B4 => 20-Carboxy-leukotriene B4; spontaneous; in Endoplasmic Reticulum
12. Leukotriene B4 => 12-Keto-leukotriene B4; spontaneous; in Endoplasmic Reticulum Membrane
13. Leukotriene A4 + Glutathione => Leukotriene C4; catalyst: Leukotriene C4 synthase (LTC4S); EC 4.4.1.20; in Endoplasmic Reticulum Membrane
14. Water + Leukotriene C4 => Leukotriene D4 + L-Glutamic acid; catalyst: Gamma-glutamyltranspeptidase 1 (GGT1); in Cytoplasm
15. 15(S)-HPETE + 2 Glutathione => Water + Oxidized glutathione + 15(S)-HETE; catalyst: Glutathione peroxidase 1 (GPX1); EC 1.11.1.9; in Cytoplasm
16. 15(S)-HPETE + Oxygen => Water + 15H-11,12-EETA; catalyst: Cytochrome P450 2C8 (CYP2C8); EC 1.14.14.1; in Endoplasmic Reticulum Membrane
17. Oxygen + 15H-11,12-EETA => Water + 11,12,15-THETA; catalyst: Cytochrome P450 2C8 (CYP2C8); EC 1.14.14.1; in Endoplasmic Reticulum Membrane
18. 15(S)-HPETE + Oxygen => Water + 11H-14,15-EETA; catalyst: Cytochrome P450 2C8 (CYP2C8); EC 1.14.14.1; in Endoplasmic Reticulum Membrane
19. Oxygen + 11H-14,15-EETA => Water + 11,14,15-THETA; catalyst: Cytochrome P450 2C8 (CYP2C8); EC 1.14.14.1; in Endoplasmic Reticulum Membrane
20. Oxygen + Arachidonic acid => 8(S)-HPETE; catalyst: Arachidonate 15-lipoxygenase B (ALOX15B); in Cytoplasm
21. 8(S)-HPETE => 8-HETE; spontaneous; in Endoplasmic Reticulum
22. Arachidonic acid + Oxygen => Water + 20-Hydroxyeicosatetraenoic acid; catalyst: Cytochrome P450 4F8 (CYP4F8) in Endoplasmic Reticulum, Cytochrome P450 2U1 (CYP2U1), Cytochrome P450 4A11 (CYP4A11); EC 1.14.15.3; in Endoplasmic Reticulum Membrane
23. Arachidonic acid => 8-Isoprostane; spontaneous; in Endoplasmic Reticulum
24. 8-Isoprostane => 2,3-Dinor-8iso prostaglandin F1α; spontaneous; in Endoplasmic Reticulum
25. 8-Isoprostane => 2,3-Dinor-8iso prostaglandin F2α; spontaneous; in Endoplasmic Reticulum
26. Oxygen + Arachidonic acid => Water + 5,6-Epoxy-8,11,14-eicosatrienoic acid; catalyst: Cytochrome P450 2B6 (CYP2B6); EC 1.14.13.-; in Endoplasmic Reticulum Membrane
27. Water + 5,6-Epoxy-8,11,14-eicosatrienoic acid => 5,6-DHET; catalyst: Epoxide hydratase 2 (EPHX2); in Cytoplasm
28. Oxygen + Arachidonic acid => Water + 8,9-Epoxyeicosatrienoic acid; catalyst: Cytochrome P450 2B6 (CYP2B6); EC 1.14.13.-; in Endoplasmic Reticulum Membrane
29. Water + 8,9-Epoxyeicosatrienoic acid => 8,9-DiHETrE; catalyst: Epoxide hydratase 2 (EPHX2); in Cytoplasm
30. Oxygen + Arachidonic acid => Water + 5-HPETE; catalyst: Arachidonate 5-lipoxygenase (ALOX5); EC 1.13.11.34; in Cytoplasm
31. 5-HPETE + 2 Glutathione => 5-HETE + Water + Oxidized glutathione; catalyst: Glutathione peroxidase 1 (GPX1); EC 1.11.1.9; in Cytoplasm
32. 5-HETE => 5-KETE; spontaneous; in Endoplasmic Reticulum
33. Oxygen + 5-HPETE => Water + Leukotriene A4; catalyst: Arachidonate 5-lipoxygenase (ALOX5); EC 1.13.11.34; in Cytoplasm
34. Oxygen + Arachidonic acid => 19(S)-HETE + Water; catalyst: Cytochrome P450 2U1 (CYP2U1), Cytochrome P450 2J2 (CYP2J2), Cytochrome P450 2E1 (CYP2E1); in Endoplasmic Reticulum Membrane
35. Oxygen + Arachidonic acid => 12(R)-HPETE; catalyst: Arachidonate 12-lipoxygenase, 12R-type (ALOX12B); EC 1.13.11.-; in Endoplasmic Reticulum Membrane
36. 12(R)-HPETE => 12(R)-HETE; spontaneous; in Endoplasmic Reticulum
37. Oxygen + Arachidonic acid => Water + 11,12-Epoxyeicosatrienoic acid; catalyst: Cytochrome P450 2B6 (CYP2B6); EC 1.14.13.-; in Endoplasmic Reticulum Membrane
38. 11,12-Epoxyeicosatrienoic acid + Water => 11,12-DiHETrE; catalyst: Epoxide hydratase 2 (EPHX2); in Cytoplasm
39. Oxygen + Arachidonic acid => Water + 16(R)-HETE; catalyst: Cytochrome P450 2C8 (CYP2C8); EC 1.14.14.1; in Endoplasmic Reticulum Membrane
40. Oxygen + Arachidonic acid => Water + 14,15-Epoxy-5,8,11-eicosatrienoic acid; catalyst: Cytochrome P450 2B6 (CYP2B6); EC 1.14.13.-; in Endoplasmic Reticulum Membrane
41. 14,15-Epoxy-5,8,11-eicosatrienoic acid + Water => 14,15-DiHETrE; catalyst: Epoxide hydratase 2 (EPHX2); in Cytoplasm
42. 2 Oxygen + Arachidonic acid => Prostaglandin G2; catalyst: Prostaglandin G/H synthase 2 (PTGS2), Prostaglandin G/H synthase 1 (PTGS1); EC 1.14.99.1; in Endoplasmic Reticulum Membrane
43. Prostaglandin G2 => Water + Prostaglandin H2; catalyst: Prostaglandin G/H synthase 2 (PTGS2), Prostaglandin G/H synthase 1 (PTGS1); EC 1.14.99.1; in Endoplasmic Reticulum Membrane
44. Prostaglandin H2 => Thromboxane A2; catalyst: Thromboxane-A synthase (TBXAS1); EC 5.3.99.5; in Endoplasmic Reticulum Membrane
45. Thromboxane A2 => Thromboxane B2; spontaneous; in Endoplasmic Reticulum
46. Thromboxane B2 => 11-Dehydro-thromboxane B2; spontaneous; in Endoplasmic Reticulum
47. Prostaglandin H2 => Prostaglandin I2; catalyst: Prostacyclin synthase (PTGIS); EC 5.3.99.4; in Endoplasmic Reticulum Membrane
48. Prostaglandin I2 => 6-Keto-prostaglandin F1a; spontaneous; in Endoplasmic Reticulum
49. 6-Keto-prostaglandin F1a => 6-Ketoprostaglandin E1; spontaneous; in Endoplasmic Reticulum
50. Prostaglandin H2 => Prostaglandin E2; catalyst: Prostaglandin E synthase (PTGES); EC 5.3.99.3; in Endoplasmic Reticulum Membrane
51. Prostaglandin E2 + NADPH => Prostaglandin F2a + NADP; catalyst: Carbonyl reductase [NADPH] 1 (CBR1); in Cytoplasm
52. Prostaglandin E2 => Prostaglandin A2; spontaneous; in Endoplasmic Reticulum
53. Prostaglandin A2 => Prostaglandin-c2; spontaneous; in Endoplasmic Reticulum
54. Prostaglandin-c2 => Prostaglandin B2; spontaneous; in Endoplasmic Reticulum
55. Prostaglandin H2 => Prostaglandin D2; catalyst: Prostaglandin-H2 D-isomerase (PTGDS); EC 5.3.99.2; in Cytoplasm
56. Prostaglandin D2 => Prostaglandin J2; spontaneous; in Endoplasmic Reticulum
57. Prostaglandin J2 => δ-12-Prostaglandin J2; spontaneous; in Endoplasmic Reticulum
58. δ-12-Prostaglandin J2 => 15-Deoxy-d-12,14-PGJ2; spontaneous; in Endoplasmic Reticulum
59. Prostaglandin D2 + NADPH => 11-Epi-PGF2a + NADP; catalyst: Aldo-keto reductase family 1 member C3 (AKR1C3); in Cytoplasm
60. Prostaglandin H2 => Prostaglandin F2a; catalyst: Prostamide/prostaglandin F synthase (PRXL2B); EC 1.11.1.20; in Cytoplasm

## Regulation
Aspirin inhibits (-) Prostaglandin G/H synthase 2 (PTGS2)
Aspirin inhibits (-) Prostaglandin G/H synthase 1 (PTGS1)

## References
PMID 12045397, PMID 11451964, PMID 9588707, PMID 1899973, PMID 2512924, PMID 1907252, PMID 1734857, PMID 8181472, PMID 8473346, PMID 1380156, PMID 10492403, PMID 10860554, PMID 10833273, PMID 3654641, PMID 2821541, PMID 7628486, PMID 8052639

Pathway: Acetylsalicylic Acid Action Pathway (SMP0000083, PW000128)